Organism: Homo sapiens

Regulation collected from pathway and interaction resources:
- AR (Androgen receptor) regulates transcription of [this gene product] [HTRIdb; PMID 20610535]
- NEAT1 acts on [this gene product] [LncRNADisease, lncrnadb; PMID 21444682, 19188602]
- L1PA16 acts on [this gene product] [lncrnadb; PMID 19625619]
- MALAT1 acts on [this gene product] [LncRNADisease; PMID 21444682]
- MER11C acts on [this gene product] [lncrnadb; PMID 19625619]
- PSF inhibiting RNA acts on [this gene product] [lncrnadb; PMID 19625619]
- Binding partners, no direction known: CCL21 [HPRD, SPIKE; PMID 12847218, 16713569]; CHMP3 [HPRD, Lit-BM-17; PMID 11549700]; IGF1 [BioGRID, HINT, HPRD; PMID 14521955, 8939990]

Intercellular roles and location: ecm, extracellular, intracellular, ligand, ligand regulator, secreted

Target: IGFBP7
Identifier: Q16270
Protein name: Insulin-like growth factor-binding protein 7